Vangl2-Dvl3 complex
Mus musculus, CORUM

Functions: plasma membrane
Cell line: E13.5 mouse embryos
Purification: anti tag coimmunoprecipitation; pull down; two hybrid
Reference: PMID 15456783

Subunits (2):
- Dvl3 (dishevelled segment polarity protein 3): Segment polarity protein dishevelled homolog DVL-3
- Vangl2 (VANGL planar cell polarity 2): Vang-like protein 2
